Pathway: UMP biosynthesis via salvage pathway
Organism: Listeria innocua serovar 6a (strain ATCC BAA-680 / CLIP 11262)

Class: Pyrimidine metabolism

Sub-pathway: UMP from uracil
Step 1 of 1: Uracil phosphoribosyltransferase, gene upp (lin2682), UniProt Q927V5, EC 2.4.2.9
  UMP + diphosphate = 5-phospho-alpha-D-ribose 1-diphosphate + uracil [RHEA:13017]
  Cofactors: Mg(2+)
  Regulation: Allosterically activated by GTP.
  Function: Catalyzes the conversion of uracil and 5-phospho-alpha-D-ribose 1-diphosphate (PRPP) to UMP and diphosphate.
  Evidence for the pathway: by sequence model

Sub-pathway: UMP from uridine
Step 1 of 1: Uridine kinase, gene udk (lin1532), UniProt Q92BL6, EC 2.7.1.48
  uridine + ATP = UMP + ADP + H(+) [RHEA:16825]
  cytidine + ATP = CMP + ADP + H(+) [RHEA:24674]
  Location: Cytoplasm
  Evidence for the pathway: by sequence model
